Relations of Homo sapiens FOXN3 in PhosphoSitePlus, through Pathway Commons

FOXN3 has its phosphorylation controlled by MAPK14 [PMID 19690332, 21983960, 23749302, 27362937, 36794705].